SPDYE16 (Homo sapiens): relations recorded in Comparative Toxicogenomics Database

SPDYE16 is affected by cadmium atom [PMID 35301059].